Pathway: glycolysis
Organism: Giardia intestinalis (strain ATCC 50803 / WB clone C6) (Giardia lamblia)

Class: Carbohydrate degradation

Sub-pathway: D-glyceraldehyde 3-phosphate and glycerone phosphate from D-glucose
Step 3 of 4: Pyrophosphate--fructose 6-phosphate 1-phosphotransferase, gene GL50803_14993, UniProt E2RU81, EC 2.7.1.90
  beta-D-fructose 6-phosphate + diphosphate = beta-D-fructose 1,6-bisphosphate + phosphate + H(+) [RHEA:13613] PMID:7663168, PMID:8577346
  Cofactors: Mg(2+)
  Regulation: Non-allosteric. Competitively inhibited by fructose 2,6-bisphosphate.
  Location: Cytoplasm
  Evidence for the pathway: by sequence model
Step 4 of 4: Fructose-bisphosphate aldolase, gene fba, UniProt A8B2U2, EC 4.1.2.13
  beta-D-fructose 1,6-bisphosphate => D-glyceraldehyde 3-phosphate + dihydroxyacetone phosphate [RHEA:14729] PMID:17166851, PMID:19236002, PMID:21333622, PMID:31409864
  Cofactors: Zn(2+)
  Function: Plays a key role in glycolysis by catalyzing the cleavage of fructose 1,6-bisphosphate into dihydroxyacetone phosphate and glyceraldehyde 3-phosphate (PubMed:17166851). Does not cleave D-tagatose-1,6-bisphosphate (PubMed:17166851, PubMed:19236002).
  Evidence for the pathway: curator inference (PMID:17166851)
